Candidate Homo sapiens genes, from OCR of the figure and alias matching: PSAP, LAMP1, GSK3A, GSK3B, BAX

Caption: PSAP in Alzheimer’s disease (AD). PSAP has multiple roles in Alzheimer’s disease (AD) from early Aβ pathology to late tau-mediated neurodegeneration. (A) In early stages, PSAP accumulates in dystrophic neurites surrounding Aβ plaques, where lysosomes enriched with Sap C and LAMP1 exhibit impaired hydrolase activity (e.g., absence of cathepsin-B/D), leading to lysosomal membrane permeabilization (LMP) and neuronal death. Concurrently, PSAP interacts with progranulin (PGRN) in neurons and microglia, promoting PGRN oligomerization and its pathological sequestration within Aβ plaques, thereby diminishing the neuroprotective and anti-inflammatory functions of PGRN. (B) As AD progresses to tau-dominated stages, PSAP expression declines in neurons harboring neurofibrillary tangles (NFTs), disrupting its interaction with PGRN and exacerbating tau hyperphosphorylation and aggregation, which ultimately promotes NFT formation, compromises PGRN-mediated neuroprotection and anti-inflammatory functions, and accelerates neurodegeneration and cognitive decline. (C) Therapeutic intervention with the PSAP-derived peptide PS18 counteracts Aβ toxicity by activating the PI3K/Akt pathway to suppress GSK-3β/α activity, shifting amyloid precursor protein (APP) processing toward non-amyloidogenic pathways, and enhancing hippocampal neurogenesis through regulation of progenitor cell proliferation, survival, and differentiation. PS18 further mitigates apoptosis by modulating Bcl-2/BAX balance, preserving mitochondrial integrity, and inhibiting caspase-3 activation. PSAP emerges as a critical regulator of lysosomal dysfunction, protein aggregation, and neuroinflammation, with its dual roles in early Aβ pathology and late tauopathy, highlighting its potential as a multi-target therapeutic candidate for AD. Created with BioRender.com
Paper: Prosaposin: A Multifaceted Protein Orchestrating Biological Processes and Diseases. Xin Li, et al. Cells. 2025 Aug;14(15). PMC12345702, F4
Pathway figure: PSAP in Alzheimer’s disease (AD)
